Organism: Homo sapiens

Receptors in cell-cell communication lists:
- NR1I2 (Nuclear receptor subfamily 1 group I member 2): listed by MetaLinksDB; metabolite activation; score 700

Ligand: Imipenem